Causal activity model. Organism: Homo sapiens.

1. choline kinase activity, enabled by CHKA [direct assay: PMID 19915674, PMID 34077757]
   input: choline (located in cytoplasm) [PMID 19915674, PMID 34077757]
   occurs in: cytosol [PMID 34077757]
   part of: phosphatidylcholine biosynthetic process [PMID 19915674, PMID 34077757]
   provides input for step 2 (CHPT1 diacylglycerol cholinephosphotransferase activity) [direct assay: PMID 19915674, PMID 34077757]
2. diacylglycerol cholinephosphotransferase activity, enabled by CHPT1 [direct assay: PMID 10893425]
   occurs in: Golgi membrane [PMID 12221122]
   part of: phosphatidylcholine biosynthetic process [PMID 10893425]
   provides input for step 3 (PCYT1A choline-phosphate cytidylyltransferase activity) [direct assay: PMID 10893425]
3. choline-phosphate cytidylyltransferase activity, enabled by PCYT1A [direct assay: PMID 10480912]
   occurs in: endoplasmic reticulum membrane [PMID 10480912]
   part of: phosphatidylcholine biosynthetic process [PMID 10480912]
4. choline transmembrane transporter activity, enabled by FLVCR2 [direct assay: PMID 38302740]
   choline (located in extracellular region) => choline (located in cytoplasm) [PMID 38302740]
   occurs in: plasma membrane (part of endothelial blood brain barrier) [PMID 38302740]
   part of: transport across blood-brain barrier [GO_REF:0000024]

Gene products: CHKA, CHPT1, FLVCR2, PCYT1A

Model: FLVCR2 mediates choline uptake at the blood-brain-barrier (Human).